MNXR193283: 3-hydroxyacyl-[acyl-carrier-protein] dehydratase

Reaction: a (2E,14S)-14-methylhexadec-2-enoyl-[acp] (MNXM1133795) + H2O (WATER) = a (3R,14S)-3-hydroxy-14-methylhexadecanoyl-[acp] (MNXM1133869)
Mass and charge balanced.
Compounds:
- a (2E,14S)-14-methylhexadec-2-enoyl-[acp] (MNXM1133795; metacycM:14-Methyl-Hexadec-2-enoyl-ACPs), C31H55N3O9PS*2, charge -1, SMILES [*]N[C@@H](COP(=O)([O-])OCC(C)(C)[C@@H](O)C(=O)NCCC(=O)NCCSC(=O)/C=C/CCCCCCCCCC[C@@H](C)CC)C([*])=O
- H2O (WATER; mnx:WATER), H2O, charge 0, SMILES [H]O[H]
- a (3R,14S)-3-hydroxy-14-methylhexadecanoyl-[acp] (MNXM1133869; metacycM:3-Hydroxy-14-Methylhexadecanoyl-ACPs), C31H57N3O10PS*2, charge -1, SMILES [*]N[C@@H](COP(=O)([O-])OCC(C)(C)[C@@H](O)C(=O)NCCC(=O)NCCSC(=O)C[C@H](O)CCCCCCCCCC[C@@H](C)CC)C([*])=O
EC numbers: 4.2.1.59 (3-hydroxyacyl-[acyl-carrier-protein] dehydratase)

The same reaction in each source database:
- MetaCyc RXN-21636: a (3R,14S)-3-hydroxy-14-methylhexadecanoyl-[acp] => a (2E,14S)-14-methylhexadec-2-enoyl-[acp] + H2O
